Organism: Homo sapiens
Source: CORUM
Cell line: COS-7 cells
Purification: bioluminescence resonance energy transfer; coimmunoprecipitation
Reference: PMID 22560877

Subunits (2):
- OPRM1 (opioid receptor mu 1): Mu-type opioid receptor
- HTR1A (5-hydroxytryptamine receptor 1A): 5-hydroxytryptamine receptor 1A

Complex: HTR1A-OPRM1 complex
Functions: G protein-coupled receptor signaling pathway; serotonin receptor signaling pathway; sensory perception of pain; G protein-coupled opioid receptor signaling pathway; regulation of ERK1 and ERK2 cascade
